Pathway figure: Role and Clinical Implications of the Retinoblastoma (RB)-E2F Pathway in Gastric Cancer
Paper: The Role and Clinical Implications of the Retinoblastoma (RB)-E2F Pathway in Gastric Cancer. Tianyi Wu, et al. Front Oncol. 2021;11:655630. PMC8201093, F3

Caption: Regulation of p53 and RB by H. pylori in stomach. The virulence factor CagA is introduced into gastric epithelial cells by T4SS. CagA binds to ASPP2, thereby inhibiting the binding of ASPP2 to p53, leading to decreased apoptosis. Besides, MDM2 is activated through the AKT/ERK pathway and form a negative feedback loop with p53. MDM2 can bind to RB and inhibits the function of RB-E2F repressor. Meanwhile, the expression of the isoforms of p53 inhibits the activity of p53 or activates NF-κB target genes. The outcome is the down-regulation of apoptosis and the occurrence of gastric cancer.
